KAT2A: innate immunity interactions
Curated in InnateDB. Organism: Homo sapiens.

IRF1 interacts with KAT2A (physical association). pull down, PMID 10022868
IRF1 physically interacts with KAT2A (physical interaction). affinity chromatography technology, PMID 10022868; pull down, PMID 10022868
KAT2A interacts with Irf2 (physical association). pull down, PMID 10022868
KAT2A physically interacts with Irf2 (physical interaction). affinity chromatography technology, PMID 10022868
MECOM interacts with KAT2A (physical association). anti bait coimmunoprecipitation, epithelial cell, ovary adenocarcinoma cell line, PMID 23858473
NR3C2 interacts with KAT2A (physical association). coimmunoprecipitation, epithelial cell, embryonic kidney cell line, PMID 25707758